MNXR194738: reaction in the MetaNetX namespace

Reaction: fructosylglycine (MNXM1103593) + ATP (MNXM3) = Fructoseglycine 6-phosphate (MNXM1137170) + ADP (MNXM40333)
Not balanced or not checked.
Compounds:
- fructosylglycine (MNXM1103593; chebi:24108), C8H15NO7, charge 0, SMILES O=C(O)CNCC(=O)[C@@H](O)[C@H](O)[C@H](O)CO
- ATP (MNXM3; chebi:30616), C10H12N5O13P3, charge -4, SMILES NC1=NC=NC2=C1N=CN2[C@@H]1O[C@H](COP(=O)([O-])OP(=O)([O-])OP(=O)([O-])[O-])[C@@H](O)[C@H]1O
- Fructoseglycine 6-phosphate (MNXM1137170; sabiorkM:31391)
- ADP (MNXM40333; chebi:456216), C10H12N5O10P2, charge -3, SMILES NC1=NC=NC2=C1N=CN2[C@@H]1O[C@H](COP(=O)([O-])OP(=O)([O-])[O-])[C@@H](O)[C@H]1O
EC numbers: 2.7.1

The same reaction in each source database:
- SABIO-RK 15270: ATP + Fructoseglycine = ADP + Fructoseglycine 6-phosphate
